Possible Homo sapiens genes, matched automatically to the figure's text: KRAS, HRAS, NRAS, MAP2K1, SARS1, SARS2, FURIN, MAPK3, MAPK1, SLC2A1, CSF2, MMP9

Caption: The MAPK pathway can be induced by several triggers in various cells within the context of CVDs. For example, pressure overload can cause hypertrophy in cardiomyocytes via the ERK1/2/GLUT pathway. Oxidized LDL triggers macrophage proliferation via ERK1/2/GM-CSF, which contributes to the development of atherosclerosis. All cells involved in atherosclerosis can release cytokines in an ERK1/2 dependent manner, which ultimately propel plaque and clot growth. Cytokines can subsequently enhance MMP9 production, which leads to plaque rupture and thrombosis. Meanwhile, coronaviruses have been shown to involve p38 MAPK, JNK, and MKK1/ERK1/2 pathways for viral pathogenesis. MKK1/ERK1/2 pathway also upregulates the protease furin, which is implicated in SARS-CoV-2 entry due to the unique furin-like S1/S2 cleavage site. It is worth examining if inhibition of MKK1/ERK1/2 mitigates production of SARS-CoV-2 viral progeny. On the other hand, SARS-CoV-2 can also amplify production of cytokines, which can worsen existing CVDs.
Paper: Molecular Insights Into SARS COV-2 Interaction With Cardiovascular Disease: Role of RAAS and MAPK Signaling. Zena Wehbe, et al. Front Pharmacol. 2020;11:836. PMC7283382, F2
Pathway figure: MAPK pathway can be induced by several triggers in various cells within the context of CVDs
